EC 3.1.6.14: N-acetylglucosamine-6-sulfatase (BRENDA)
Reaction: hydrolysis of the 6-sulfate groups of the N-acetyl-D-glucosamine 6-sulfate units of heparan sulfate and keratan sulfate
Synonyms: 2-acetamido-2-deoxy-D-glucose 6-sulfate sulfatase, 6-O-sulfatase, acetylglucosamine 6-sulfatase, chondroitinsulfatase, G6S, glucosamine 6-O-sulfatase, glucosamine-6-sulfatase, glucosamine-6-sulfate sulfatase, heparin/heparan sulfate 6-O-sulfatase, HSGAG sulfatase, N-acetylglucosamine 6-sulfate sulfatase, N-acetylglucosamine-6-sulfatase, NG6S, O,N-disulfid O-sulfohydrolase, sulfatase, acetylglucosamine 6-
KEGG pathways: Glycosaminoglycan degradation

Protein in Homo sapiens: 2 major forms: A, B , 2 minor form: C and D [Freeman 1987a]; studied in [Freeman 1987b, Basner 1979, Elliott 1984, Di Ferrante 1980, Kresse 1981, Kresse 1982, Freeman 1989, Kresse 1980, Robertson 1992, Freeman 1992, Sleat 1997, Xu 2005, Zhou 2013]; patient with a single base pair deletion which causes a frameshift and premature termination of the protein [Beesley 2003]; GNS (P15586) (precursor) [Jansen 2007]; GNS (P15586) [Sikora 2016]
Natural substrates and products in Homo sapiens: N-acetyl-D-glucosamine 6-sulfate units + H2O -> N-acetyl-D-glucosamine units + sulfate (in oligo-and monosaccharides derived from heparan sulfate and keratan sulfate) [Freeman 1987a, Freeman 1987b, Basner 1979, Elliott 1984, Di Ferrante 1980, Kresse 1981, Kresse 1982, Freeman 1989, Kresse 1980, Robertson 1992, Freeman 1992]; N-acetyl-D-glucosamine 6-sulfate units + H2O -> N-acetyl-D-glucosamine units + sulfate (different enzymatic hydrolysis for heparan sulfate and keratan sulfate) [Kresse 1981]; involved in catabolism of heparan sulfate [Beesley 2003]
Substrates and products in Homo sapiens: N-acetyl-D-glucosamine 6-sulfate units + H2O -> N-acetyl-D-glucosamine units + sulfate (specific exosulfatase for desulfation of the nonreducing terminal N-acetylglucosamine 6-sulfate residues of heparansulfate) [Freeman 1987a, Freeman 1987b, Basner 1979]; O-(alpha-2-sulfamino glucosamine 6-sulfate)-(1-4)-L-idonic acid + H2O -> O-(alpha-2-sulfamino glucosamine)-(1-4)-L-idose + sulfate [Freeman 1987a, Freeman 1987b]; O-(alpha-glucosamine 6-sulfate)-(1-3)-L-idonic acid + H2O -> O-(alpha-glucosamine)-(1-3)-L-idonic acid + sulfate [Freeman 1987a]; O-(alpha-N-acetyl glucosamine 6-sulfate)-(1-3)-L-idonic acid + H2O -> O-(alpha-N-acetyl glucosamine)-(1-3)-L-idonic acid + sulfate [Freeman 1987a, Freeman 1989]; O-(beta-N-acetyl glucosamine 6-sulfate)-(1-3)-D-galactitol + H2O -> O-(alpha-N-acetyl glucosamine)-(1-3)-D-galactitol + sulfate (activity 100-fold less) [Freeman 1987a]; glucose 6-sulfate + H2O -> glucose + sulfate [Freeman 1987b, Basner 1979]; N-acetyl-D-glucosamine 6-sulfate + H2O -> N-acetyl-D-glucosamine + sulfate [Freeman 1987b, Xu 2005]; N-acetyl-D-glucosamine 6-sulfate units + H2O -> N-acetyl-D-glucosamine units + sulfate (in substrates bearing a N-acetylglucosamine 6-sulfate residue at its nonreducing terminus derived from heparan sulfate and keratan sulfate) [Freeman 1987b, Basner 1979]; O-(alpha-2-sulfamino glucosamine 6-sulfate)-(1-4)-L-idose + H2O -> O-(alpha-2-sulfamino glucosamine)-(1-4)-L-idose + sulfate [Freeman 1987b]; O-(alpha-glucosamine 6-sulfate)-(1-4)-L-O-(alpha-iduronic acid 2-sulfate)-(1-4)-D-O-2,5-anhydro mannitol 6-sulfate + H2O -> O-(alpha-glucosamine)-(1-4)-L-O-(alpha-iduronic acid 2-sulfate)-(1-4)-D-O-2,5-anhydro mannitol 6-sulfate + sulfate [Freeman 1987b]; N-acetyl-D-glucosamine 6-sulfate + H2O -> N-acetyl-D-glucosamine + sulfate (higher activity in liver compared to trisaccharides) [Basner 1979]; N-acetyl-D-glucosamine 6-sulfate units + H2O -> N-acetyl-D-glucosamine units + sulfate (catalyzes hydrolysis of sulfate from internal N-acetylglucosamine 6-sulfate at a lower rate) [Basner 1979]; N-acetyl-D-glucosamine 6-sulfate units + H2O -> N-acetyl-D-glucosamine units + sulfate (has no activity towards heparin, heparansulfate and keratansulfate, increase of activity in monosulfated tetra- or trisaccharides, maximum activity in sulfated monosaccharides) [Basner 1979]; trisaccharide derived from heparansulfate with a N-acetylglucosamine 6-sulfate residue + H2O -> trisaccharide with a N-acetylglucosamine + sulfate (lower activity in liver compared to monosaccharides) [Basner 1979]
Substrates and products in Homo sapiens: trisaccharide with an N-acetylglucosamine 6-sulfate residue + H2O -> trisaccharide with an N-acetylglucosamine + sulfate [Basner 1979]; glucose 6-sulfate + H2O -> glucose + sulfate (no activity detected in cultured skin fibroblasts) [Elliott 1984]; N-acetyl galactosamine 6-sulfate + H2O -> N-acetyl galactosamine + sulfate (very low activity in cultured skin fibroblasts) [Elliott 1984]; N-acetyl-D-glucosamine 6-sulfate + H2O -> N-acetyl-D-glucosamine + sulfate (lower activity in cultured skin fibroblasts compared to trisaccharides) [Elliott 1984]; N-acetyl-D-glucosamine 6-sulfate units + H2O -> N-acetyl-D-glucosamine units + sulfate [Elliott 1984, Di Ferrante 1980, Kresse 1982, Freeman 1989, Freeman 1992]; O-(alpha-N-acetyl glucosamine 6-sulfate)-(1-4)-L-idose-2-sulfate + H2O -> O-(alpha-N-acetyl glucosamine)-(1-4)-L-idose-2-sulfate + sulfate (same activity in cultured skin fibroblasts compared to monosaccharides) [Elliott 1984]; O-(alpha-N-acetyl glucosamine 6-sulfate)-(1-4)-L-iduronic acid-2-sulfate-(1-4)-2,5-anhydro-D-mannitol-6-sulfate + H2O -> O-(alpha-N-acetyl glucosamine)-(1-4)-L-iduronic acid-2-sulfate-(1-4)-2,5-anhydro-D-mannitol-6-sulfate + sulfate (30 fold higher activity in cultured skin fibroblasts compared to di- and monosaccharides) [Elliott 1984]; trisaccharide derived from heparansulfate with a N-acetylglucosamine 6-sulfate residue + H2O -> trisaccharide with a N-acetylglucosamine + sulfate (30 fold higher activity in cultured skin fibroblasts compared to di- and monosaccharides) [Elliott 1984]; N-acetyl-D-glucosamine 6-sulfate units + H2O -> N-acetyl-D-glucosamine units + sulfate (different enzymatic activities towards oligosaccharides derived from keratan sulfate or heparan sulfate) [Kresse 1981, Kresse 1980]; beta-D-GlcNAc6S-(1->4)-beta-D-GlcA-(1->4)-2,5-anhydro-D-mannitol + H2O -> beta-D-GlcNAc-(1->4)-beta-D-GlcA-(1->4)-2,5-anhydro-D-mannitol + sulfate [Kresse 1980, Robertson 1992]; N-acetyl-D-glucosamine 6-sulfate units + H2O -> N-acetyl-D-glucosamine units + sulfate (non-arylsulfatase) [Robertson 1992]; O-(alpha-glucosamine 6-sulfate)-(1-4)-L-O-(alpha-iduronic acid 2-sulfate)-(1-4)-D-O-2,5-anhydro mannitol 6-sulfate + H2O -> O-(alpha-glucosamine)-(1-4)-L-O-(alpha-iduronic acid 2-sulfate)-(1-4)-D-O-2,5-anhydro mannitol 6-sulfate + sulfate (N-sulfated and N-acetylated derivates of) [Freeman 1992]; N-acetyl-D-glucosamine 6-sulfate + H2O -> N-acetyl-D-glucosamine + sulfate (in heparan) [Beesley 2003]
Substrates and products in Homo sapiens: glucose 6-sulfate + H2O -> glucose + sulfate (about 55% of the activity with N-acetyl-D-glucosamine 6-sulfate) [Xu 2005]; the enzyme shows O-desulphation activity towards heparan sulphate-derived saccharides. No activity with glucose 3-sulfate, galactose 4-sulfate, galactose 6-sulfate and N-acetylgalactosamine 4-sulfate [Xu 2005]; involved in degradation of heparan sulfate, causing Mucopolysaccharidosis type IIID [Jansen 2007]; 4-methylumbelliferyl sulfate + H2O -> 4-methylumbelliferone + sulfate (fluorogenic substrate 4-MUS) [Sikora 2016]
Metals and ions in Homo sapiens: Mg2+ (required) [Sikora 2016]
Activators (+) in Homo sapiens: dithiothreitol (maximum activity at 0.1 mM) [Freeman 1987b]; dithiothreitol (stimulates only the purified enzyme) [Freeman 1989]; bovine serum albumin (stimulates only in urine at pH 3.9) [Freeman 1992]
Inhibitors (-) in Homo sapiens: bovine serum albumin [Freeman 1987b, Basner 1979]; PO43- [Freeman 1987b, Basner 1979, Elliott 1984, Freeman 1989]; SO42- [Freeman 1987b, Basner 1979, Elliott 1984, Freeman 1989]; CN- [Basner 1979]; Hg2+ [Basner 1979]; S2O32- [Basner 1979]; SO32- [Basner 1979]; NaCl (inhibits at 0.15 M) [Kresse 1982]; bovine serum albumin (inhibits only the purified enzyme) [Freeman 1989]; NaCl [Freeman 1989]
KM in Homo sapiens: 0.0111 mM for O-(alpha-glucosamine 6-sulfate)-(1-3)-L-idonic acid (form C) [Freeman 1987a]; 0.0117 mM for O-(alpha-glucosamine 6-sulfate)-(1-3)-L-idonic acid (form A) [Freeman 1987a]; 0.0142 mM for O-(alpha-glucosamine 6-sulfate)-(1-3)-L-idonic acid (form B) [Freeman 1987a]; 0.0035 mM for O-(alpha-glucosamine 6-sulfate)-(1-4)-L-O-(alpha-iduronic acid 2-sulfate)-(1-4)-D-O-2,5-anhydro mannitol 6-sulfate [Freeman 1987b]; 0.0071 mM for N-acetylglucosamine 6-sulfate [Freeman 1987b]; 0.0108 mM for O-(alpha-2-sulfamino glucosamine 6-sulfate)-(1-4)-L-idose [Freeman 1987b]; 0.062 mM for glucose 6-sulfate (form A and B) [Freeman 1987b]; 0.15 mM for trisaccharide with an N-acetylglucosamine 6-sulfate residue [Basner 1979]; 7.7 mM for glucose 6-sulfate [Basner 1979]; 0.33 mM for N-acetylglucosamine 6-sulfate [Elliott 1984]; 0.0072 mM for O-(alpha-N-acetyl glucosamine 6-sulfate)-(1-3)-L-idonic acid (in fibroblasts) [Freeman 1989]; 0.0153 mM for O-(alpha-N-acetyl glucosamine 6-sulfate)-(1-3)-L-idonic acid (in leucocytes) [Freeman 1989]; 0.027 mM for O-(alpha-N-acetyl glucosamine 6-sulfate)-(1-3)-L-idonic acid (in urine) [Freeman 1989]; 0.0005-0.004 mM for O-(alpha-glucosamine 6-sulfate)-(1-4)-L-O-(alpha-iduronic acid 2-sulfate)-(1-4)-D-O-2,5-anhydro mannitol 6-sulfate (in urine depending on pH and presence of bovine serum albumin) [Freeman 1992]; 0.009-0.017 mM for O-(alpha-glucosamine 6-sulfate)-(1-4)-L-O-(alpha-iduronic acid 2-sulfate)-(1-4)-D-O-2,5-anhydro mannitol 6-sulfate (in fibroblasts) [Freeman 1992]; 0.028 mM for O-(alpha-glucosamine 6-sulfate)-(1-4)-L-O-(alpha-iduronic acid 2-sulfate)-(1-4)-D-O-2,5-anhydro mannitol 6-sulfate (in leucocytes) [Freeman 1992]; 13 mM for N-acetyl-D-glucosamine 6-sulfate (pH 7.0, 37°C) [Xu 2005]
Specific activity in Homo sapiens: 0.0026 µmol/min/mg (form C) [Freeman 1987a]; 0.23 µmol/min/mg (form A) [Freeman 1987a]; 0.254 µmol/min/mg (form B) [Freeman 1987a]; 0.00000006 µmol/min/mg (N-acetyl galactosamine 6-sulfate of cultured skin fibroblasts) [Elliott 1984]; 0.00000052 µmol/min/mg (N-acetyl-D-glucosamine 6-sulfate of cultured skin fibroblasts) [Elliott 1984]; 0.000001 µmol/min/mg (O-(alpha-N-acetyl glucosamine 6-sulfate)-(1-4)-L-idose-2-sulfate of cultured skin fibroblasts) [Elliott 1984]; 0.00003 µmol/min/mg (O-(alpha-N-acetyl glucosamine 6-sulfate)-(1-4)-L-iduronic acid-2-sulfate-(1-4)-2,5-anhydro-D-6-sulfate of cultured skin fibroblasts) [Elliott 1984]; 0.922 µmol/min/mg [Xu 2005]
Function in Homo sapiens: TNF-alpha-treated cells show a strong reduction in the amount of the trisulfated UA2S-GlcNS6S disaccharide, suggesting a selective reaction of 6-O-desulfation. Cell stimulation with TNF-alpha is accompanied by the secretion of an active form of Sulf-1 [Sikora 2016]
Expression in Homo sapiens: up-regulated (tumour-necrosis factor-alpha (TNF-alpha) induces heparan sulfate 6-O-endosulfatase1 (Sulf-1) expression in fibroblasts via a mechanism involving NF-kappaB, ERK1/2, and p38 MAPK. Cell stimulation with TNF-alpha is accompanied by the secretion of an active form of Sulf-1. Regulation of Sulf-1 expression by TNF-alpha, overview) [Sikora 2016]
Localisation in Homo sapiens: lysosome [Freeman 1987a]; primary granule (26% in fractions of secondary granules, 63% in fractions of primary granules) [Xu 2005]; secondary granule (26% in fractions of secondary granules, 63% in fractions of primary granules) [Xu 2005]; cell membrane (the heterodimeric enzyme is released in extracellular environment and/or retained at the cell membrane, probably by interaction with cell surface heparan sulfate) [Sikora 2016]; extracellular (the heterodimeric enzyme is released in extracellular environment and/or retained at the cell membrane, probably by interaction with cell surface heparan sulfate) [Sikora 2016]
Source tissue in Homo sapiens: liver [Freeman 1987a, Freeman 1987b, Basner 1979, Robertson 1992, Freeman 1992]; kidney [Freeman 1987b, Basner 1979]; skin fibroblast (in culture) [Freeman 1987b, Basner 1979, Elliott 1984, Di Ferrante 1980, Kresse 1982, Freeman 1989, Kresse 1980, Freeman 1992]; placenta [Basner 1979, Kresse 1981]; spleen [Basner 1979]; telencephalon [Basner 1979]; urine [Basner 1979, Elliott 1984, Kresse 1982, Freeman 1989, Freeman 1992, Sleat 1997]; leukocyte [Elliott 1984, Kresse 1982, Freeman 1989, Freeman 1992]; skin fibroblast (fibroblast line GM 2243) [Di Ferrante 1980]; amnion (amniotic cell culture) [Kresse 1982, Freeman 1989]; chorionic villus (in culture) [Freeman 1989]; fibroblast [Beesley 2003, Jansen 2007, Sikora 2016]; granulocyte [Xu 2005]; neutrophil [Xu 2005]; MRC5-SV2 cell [Sikora 2016]
Post-translational modification in Homo sapiens: glycoprotein [Freeman 1987a, Basner 1979]; glycoprotein (20 sites of N-glycosylation) [Robertson 1992]; glycoprotein (treatment with PNGase) [Sleat 1997]; glycoprotein (mannose-6-phosphorylation, carbohydrate modification for lysosomal enzymes) [Sleat 1997]; proteolytic modification (Sulf-1 is synthesized as a about 125-kDa precursor that is cleaved by a furin-type proteinase. This process results in the formation of an active heterodimer, in which 75-kDa and 50-kDa subunits are linked by disulfide bonds) [Sikora 2016]
Variants in Homo sapiens: mutation of glutamine 390 to stop-codon causes Mucopolysaccharidosis type IIID [Jansen 2007]; silencing the expression of Sulf-1 by RNA interference restores the responses induced by FGF-1, which indicates that TNF-alpha-mediated induction of the sulfatase results in alterations of HS biological properties [Sikora 2016]
Subunits in Homo sapiens: dimer (1 * 48000, 1 * 32000, form B, SDS-PAGE) [Freeman 1987a]; monomer (1 * 78000, form A, SDS-PAGE) [Freeman 1987a]; trimer (1 * 48000, 1 * 45000, 1 * 32000, form C, SDS-PAGE) [Freeman 1987a]; dimer [Robertson 1992]; monomer [Robertson 1992]; monomer (1 * 75000, SDS-PAGE under reducing and non-reducing conditions) [Xu 2005]; Sulf-1 is synthesized as a about 125-kDa precursor that is cleaved by a furin-type proteinase. This process results in the formation of an active heterodimer, in which 75-kDa and 50-kDa subunits are linked by disulfide bonds. The enzyme is then released in extracellular environment and/or retained at the cell membrane, probably by interaction with cell surface heparan sulfate [Sikora 2016]
Molecular weight in Homo sapiens: 32000 Da (1 * 48000, 1 * 32000, form B, SDS-PAGE) [Freeman 1987a]; 32000 Da (1 * 48000, 1 * 45000, 1 * 32000, form C, SDS-PAGE) [Freeman 1987a]; 45000 Da (1 * 48000, 1 * 45000, 1 * 32000, form C, SDS-PAGE) [Freeman 1987a]; 48000 Da (1 * 48000, 1 * 32000, form B, SDS-PAGE) [Freeman 1987a]; 48000 Da (1 * 48000, 1 * 45000, 1 * 32000, form C, SDS-PAGE) [Freeman 1987a]; 75000 Da (form B, gel filtration) [Freeman 1987a]; 78000 Da (form A, gel filtration) [Freeman 1987a]; 94000 Da (form C, gel filtration) [Freeman 1987a]; 97000 Da (gel filtration) [Basner 1979]; 57700 Da (form A, form B, amino acid analysis) [Robertson 1992]; 75000 Da [Robertson 1992]; 78000 Da [Robertson 1992]; 78000 Da (6 individual activites determined by chromatofocusing) [Freeman 1992]; 100000 Da (heterogenous N-terminus) [Sleat 1997]; 100000 Da (chromatography, SDS-PAGE) [Sleat 1997]; 75000 Da (gel filtration) [Xu 2005]
pH optimum in Homo sapiens: 5 (forms: A, B, C) [Freeman 1987a]; 4.2-6 (depending on substrate structure, overview) [Freeman 1987b]; 4.3 (O-(alpha-glucosamine 6-sulfate)-(1-4)-L-O-(alpha-iduronic acid 2-sulfate)-(1-4)-D-O-2,5-anhydro mannitol 6-sulfate) [Freeman 1987b]; 4.8 (O-(alpha-2-sulfamino glucosamine 6-sulfate)-(1-4)-L-idose) [Freeman 1987b]; 5.7 (glucose 6-sulfate, N-acetylglucosamine 6-sulfate) [Freeman 1987b]; 5.5 (trisaccharide) [Basner 1979]; 6.5 (N-acetylglucosamine 6-sulfate) [Elliott 1984]; 4.2 (in fibroblasts) [Freeman 1989]; 4.5 (in leukocytes) [Freeman 1989]; 5.1 (in urine) [Freeman 1989]; 3.9 (O-(alpha-glucosamine 6-sulfate)-(1-4)-L-O-(alpha-iduronic acid 2-sulfate)-(1-4)-D-O-2,5-anhydro mannitol 6-sulfate in fibroblasts) [Freeman 1992]; 4.1 (O-(alpha-glucosamine 6-sulfate)-(1-4)-L-O-(alpha-iduronic acid 2-sulfate)-(1-4)-D-O-2,5-anhydro mannitol 6-sulfate in leucocytes) [Freeman 1992]; 7 [Xu 2005]; 7.5 (assay at) [Sikora 2016]
Temperature optimum in Homo sapiens: 37 °C (assay at) [Sikora 2016]
pH stability in Homo sapiens: 4.5 (24 h, complete inactivation below pH 4.5) [Freeman 1987a]; 5-7.5 [Freeman 1987a, Basner 1979]; 9.5 (24 h, complete inactivation above pH 9.5) [Freeman 1987a]
Thermal stability in Homo sapiens: 70 °C (after 3 min 70% loss of activity) [Basner 1979]
Stability in Homo sapiens: bovine serum albumin stabilizes [Freeman 1987b]
Storage in Homo sapiens: 4°C, 2 months, pH 5.7, form A and B retain 95% of original activity [Freeman 1987a]
Cloning in Homo sapiens: expression in Escherichia coli [Robertson 1992]; gene GNS, quantitative real-time PCR enzyme expression analysis [Sikora 2016]
Purification in Homo sapiens: form A and B, form C: partial [Freeman 1987a]; 6 individual activites determined [Freeman 1992]
Application in Homo sapiens: medicine (Sanfilippo D Syndrome: N-acetylglucosamine 6-sulfate sulfatase deficiency, mucopolysaccharidosis type IIID) [Elliott 1984, Freeman 1989]; medicine (normal activity in patient G.G.,cell line GM 2243) [Di Ferrante 1980]; medicine (heparan sulfate storage disorder not keratan storage disorder) [Kresse 1981, Kresse 1982]; medicine (defect in enzyme function leads to mucopolysaccharidosis type IIID, i.e. Sanfilippo syndrome Type D) [Beesley 2003]; medicine (application of human N-acetylglucosamine 6-sulfatase, expressed in Chinese hamster ovary cells as a reversal agent for ultra-low molecular weight heparin. The enzyme removes a single 6-O-sulfo group at the non-reducing end of the ultra-low molecular weight heparin Arixtra (fondaparinux) effectively removing its ability to bind to antithrombin and preventing its inhibition of coagulation factor Xa) [Zhou 2013]
Names used in Homo sapiens: G6S [Beesley 2003]; N-acetylglucosamine-6-sulfatase [Jansen 2007]; NG6S [Zhou 2013]; heparan sulfate 6-O-endosulfatase [Sikora 2016]; heparan sulfate 6-O-endosulfatase1 [Sikora 2016]; HS 6-O-endosulfatase [Sikora 2016]; Sulf-1 [Sikora 2016]

Protein in Pedobacter heparinus: studied in [Myette 2009]
Substrates and products in Pedobacter heparinus: 4-methylumbelliferyl N-acetyl-beta-D-glucosamine 6-sulfate + H2O -> 4-methylumbelliferyl N-acetyl-beta-D-glucosamine + sulfate [Myette 2009]; alpha-D-glucosamine N2,O6-bissulfate + H2O -> ? [Myette 2009]; heparin/heparan sulfate 6-O-sulfatase is a predominantly exolytic enzyme that specifically acts on N-sulfated or N-acetylated 6-O-sulfated glucosamines present at the non-reducing end of heparin and heparan sulfate glycosaminoglycan oligosaccharide substrates [Myette 2009]; N-acetyl-D-glucosamine 6-sulfate + H2O -> N-acetyl-D-glucosamine + sulfate [Myette 2009]
Metals and ions in Pedobacter heparinus: Ca2+ (stimulated 2-3fold by 5 mM Ca2+) [Myette 2009]
Inhibitors (-) in Pedobacter heparinus: EDTA (less than 20% activity in the presence of 1 mM EDTA) [Myette 2009]; phosphate [Myette 2009]; sulfate [Myette 2009]
IC50 in Pedobacter heparinus: 2 mM for phosphate [Myette 2009]; 20 mM for sulfate [Myette 2009]
Variants in Pedobacter heparinus: C80A (inactive) [Myette 2009]; D186A (53% relative activity after 0.5 h and 92% relative activity after 5 h compared to the wild type enzyme) [Myette 2009]; D374A (inactive) [Myette 2009]
Molecular weight in Pedobacter heparinus: 61570 Da (calculated from amino acid sequence) [Myette 2009]
pH optimum in Pedobacter heparinus: 5.5-6.5 [Myette 2009]
pI in Pedobacter heparinus: 8.6 (calculated from amino acid sequence) [Myette 2009]
Stability in Pedobacter heparinus: the enzyme shows higher activity in acetate buffer when compared with sulfonate buffers such as MES and MOPS [Myette 2009]
Cloning in Pedobacter heparinus: expressed in Escherichia coli BL21(DE3) cells [Myette 2009]
Names used in Pedobacter heparinus: 6-O-sulfatase [Myette 2009]; glucosamine 6-O-sulfatase [Myette 2009]; heparin/heparan sulfate 6-O-sulfatase [Myette 2009]; HSGAG sulfatase [Myette 2009]

Protein in Bos taurus: studied in [Freeman 1987b, Shilatifard 1994]
Natural substrates and products in Bos taurus: N-acetyl-D-glucosamine 6-sulfate units + H2O -> N-acetyl-D-glucosamine units + sulfate [Freeman 1987b, Shilatifard 1994]
Substrates and products in Bos taurus: N-acetyl-D-glucosamine 6-sulfate units + H2O -> N-acetyl-D-glucosamine units + sulfate (acts also as endosulfatase) [Shilatifard 1994]
Inhibitors (-) in Bos taurus: PO43- [Freeman 1987b, Shilatifard 1994]; SO42- [Freeman 1987b, Shilatifard 1994]
KM in Bos taurus: 4.2 mM for N-acetyl-D-glucosamine 6-sulfate [Shilatifard 1994]
Source tissue in Bos taurus: kidney [Freeman 1987b, Shilatifard 1994]
Molecular weight in Bos taurus: 52500 Da (SDS-PAGE, reduced) [Shilatifard 1994]; 57800 Da (SDS-PAGE, nonreduced) [Shilatifard 1994]; 60200 Da (gel filtration) [Shilatifard 1994]
pH optimum in Bos taurus: 6.5 [Shilatifard 1994]
pH range in Bos taurus: 4-9 [Shilatifard 1994]
Temperature optimum in Bos taurus: 37 °C [Shilatifard 1994]
pH stability in Bos taurus: 4-9 (no activity below pH 4 or above pH 9) [Shilatifard 1994]
Thermal stability in Bos taurus: 15 °C (no activity) [Shilatifard 1994]; 60 °C (no activity) [Shilatifard 1994]
Stability in Bos taurus: unstable to freezing, thawing [Shilatifard 1994]
Storage in Bos taurus: -80°C, pH 5.5, 0.02% NaN3, several months, no loss of activity [Shilatifard 1994]; 4°C, pH 5.5, 0.02% NaN3, 1 month [Shilatifard 1994]
Purification in Bos taurus: to homogeneity [Shilatifard 1994]

Protein in Capra hircus: Nubian goat, caprine [Litjens 1997]
Natural substrates and products in Capra hircus: N-acetyl-D-glucosamine 6-sulfate units + H2O -> N-acetyl-D-glucosamine units + sulfate [Litjens 1997]
Substrates and products in Capra hircus: 4-methylumbelliferyl sulfate + H2O -> 4-methylumbelliferone + sulfate (fluorogenic substrate) [Litjens 1997]; O-(alpha-glucosamine 6-sulfate)-(1-3)-L-idonic acid + H2O -> O-(alpha-glucosamine)-(1-3)-L-idonic acid + sulfate [Litjens 1997]; O-(alpha-N-acetyl glucosamine 6-sulfate)-(1-3)-L-idonic acid + H2O -> O-(alpha-N-acetyl glucosamine)-(1-3)-L-idonic acid + sulfate [Litjens 1997]
KM in Capra hircus: 0.0482 mM for O-(alpha-glucosamine 6-sulfate)-(1-3)-L-idonic acid [Litjens 1997]; 5.8 mM for 4-Methylumbelliferyl sulfate [Litjens 1997]
Variants in Capra hircus: R102X (nonsense mutation) [Litjens 1997]
Molecular weight in Capra hircus: 10200 Da (of the recombinant protein) [Litjens 1997]; 94000 Da (reduced, SDS-PAGE) [Litjens 1997]
pH optimum in Capra hircus: 5.2 [Litjens 1997]; 6 [Litjens 1997]
Cloning in Capra hircus: expression in CHO cells [Litjens 1997]
Purification in Capra hircus: of the recombinant protein [Litjens 1997]
Application in Capra hircus: medicine (endocytosis of the recombinant enzyme by human fibroblasts) [Litjens 1997]

Protein in Prevotella sp.: studied in [Wright 2000]
Substrates and products in Prevotella sp.: N-acetyl-D-glucosamine 6-sulfate + H2O -> N-acetyl-D-glucosamine + sulfate (in heparan) [Wright 2000]
Specific activity in Prevotella sp.: 0.00044 µmol/min/mg (cell extract after growth on galactose) [Wright 2000]; 0.00086 µmol/min/mg (cell extract after growth on mucin) [Wright 2000]
Localisation in Prevotella sp.: membrane [Wright 2000]; periplasm [Wright 2000]
Molecular weight in Prevotella sp.: 119000 Da (SDS-PAGE) [Wright 2000]
Purification in Prevotella sp.: partial [Wright 2000]

Protein in Tagelus gibbus: mollusc [Medeiros 1998]
Natural substrates and products in Tagelus gibbus: N-acetyl-D-glucosamine 6-sulfate units + H2O -> N-acetyl-D-glucosamine units + sulfate [Medeiros 1998]
Substrates and products in Tagelus gibbus: N-acetyl-D-glucosamine 6-sulfate units + H2O -> N-acetyl-D-glucosamine units + sulfate (acts on polymer chain prior to depolymerization) [Medeiros 1998]
Purification in Tagelus gibbus: partial [Medeiros 1998]

Protein in Rattus norvegicus: studied in [Freeman 1987b]
Source tissue in Rattus norvegicus: skin fibroblast (in culture) [Freeman 1987b]
Molecular weight in Rattus norvegicus: 70000 Da [Freeman 1987b]

Protein in Prevotella sp. RS2: studied in [Wright 2000]
Substrates and products in Prevotella sp. RS2: N-acetyl-D-glucosamine 6-sulfate + H2O -> N-acetyl-D-glucosamine + sulfate (in heparan) [Wright 2000]

References:
[Freeman 1987a] Freeman, C.; Clements, P.R.; Hopwood, J.J. Human liver N-acetylglucosamine-6-sulphate sulphatase. Purification and characterization (1987), Biochem. J., 246, 347-354.
[Freeman 1987b] Freeman, C.; Hopwood, J.J. Human liver N-acetylglucosamine-6-sulphate sulphatase. Catalytic properties (1987), Biochem. J., 246, 355-365.
[Basner 1979] Basner, R.; Kresse, H.; von Figura, K. N-Acetylglucosamine-6-sulfate sulfatase from human urine (1979), J. Biol. Chem., 254, 1151-1158.
[Elliott 1984] Elliott, H.; Hopwood, J.J. Detection of the Sanfilippo D syndrome by the use of a radiolabeled monosaccharide sulfate as the substrate for the estimation of N-acetylglucosamine-6-sulfate sulfatase (1984), Anal. Biochem., 138, 205-209.
[Di Ferrante 1980] Di Ferrante, N. N-acetylglucosamine-6-sulfate sulfatase deficiency reconsidered (1980), Science, 210, 448.
[Kresse 1981] Kresse, H.; Fuchs, W.; Glossl, J.; Holtfrerich, D.; Gilberg, W. Liberation of N-acetylglucosamine-6-sulfate by human beta-N-acetylhexosaminidase A (1981), J. Biol. Chem., 256, 12926-12932.
[Kresse 1982] Kresse, H.; von Figura, K.; Klein, U.; Glossl, J.; Paschke, E.; Pohlmann, R. Enzymic diagnosis of the genetic mucopolysaccharide storage disorders (1982), Methods Enzymol., 83, 559-572.
[Freeman 1989] Freeman, C.; Hopwood, J.J. Sanfilippo D syndrome: estimation of N-acetylglucosamine-6-sulfatase activity with a radiolabeled monosulfated disaccharide substrate (1989), Anal. Biochem., 176, 244-248.
[Kresse 1980] Kresse, H.; Paschke, E.; von Figura, K.; Gilberg, W.; Fuchs, W. Sanfilippo disease type D: deficiency of N-acetylglucosamine-6-sulfate sulfatase required for heparan sulfate degradation (1980), Proc. Natl. Acad. Sci. USA, 77, 6822-6826.
[Robertson 1992] Robertson, D.A.; Freeman, C.; Morris, C.P.; Hopwood, J.J. A cDNA clone for human glucosamine-6-sulphatase reveals differences between arylsulphatases and non-arylsulphatases (1992), Biochem. J., 288, 539-544.
[Freeman 1992] Freeman, C.; Hopwood, J.J. Human glucosamine-6-sulphatase deficiency. Diagnostic enzymology towards heparin-derived trisaccharide substrates (1992), Biochem. J., 282, 605-614.
[Shilatifard 1994] Shilatifard, A.; Cummings, R.D. Purification and characterization of N-acetylglucosamine-6-sulfate sulfatase from bovine kidney: evidence for the presence of a novel endosulfatase activity (1994), Biochemistry, 33, 4273-4282.
[Medeiros 1998] Medeiros, M.G.; Ferreira, T.M.; Leite, E.L.; Toma, L.; Dietrich, C.P.; Nader, H.B. New pathway of heparan sulphate degradation. Iduronate sulphatase and N-sulphoglucosamine 6-sulphatase act on the polymer chain prior to depolymerisation by a N-sulpho-glucosaminidase and glycuronidases in the mollusc Tagelus gibbus (1998), Comp. Biochem. Physiol. B, 119, 539-547.
[Sleat 1997] Sleat, D.E.; Kraus, S.R.; Sohar, I.; Lackland, H.; Lobel, P. alpha-Glucosidase and N-acetylglucosamine-6-sulphatase are the major mannose-6-phosphate glycoproteins in human urine (1997), Biochem. J., 324, 33-39.
[Litjens 1997] Litjens, T.; Bielicki, J.; Anson, D.S.; Friderici, K.; Jones, M.Z.; Hopwood, J.J. Expression, purification and characterization of recombinant caprine N-acetylglucosamine-6-sulphatase (1997), Biochem. J., 327, 89-94.
[Wright 2000] Wright, D.P.; Rosendale, D.I.; Robertson, A.M. Prevotella enzymes involved in mucin oligosaccharide degradation and evidence for a small operon of genes expressed during growth on mucin (2000), FEMS Microbiol. Lett., 190, 73-79.
[Beesley 2003] Beesley, C.E.; Burke, D.; Jackson, M.; Vellodi, A.; Winchester, B.G.; Young, E.P. Sanfilippo syndrome type D: identification of the first mutation in the N-acetylglucosamine-6-sulphatase gene (2003), J. Med. Genet., 40, 192-194.
[Xu 2005] Xu, S.; Zhao, L.; Larsson, A.; Smeds, E.; Kusche-Gullberg, M.; Venge, P. Purification of a 75 kDa protein from the organelle matrix of human neutrophils and identification as N-acetylglucosamine-6-sulphatase (2005), Biochem. J., 387, 841-847.
[Jansen 2007] Jansen, A.C.; Cao, H.; Kaplan, P.; Silver, K.; Leonard, G.; De Meirleir, L.; Lissens, W.; Liebaers, I.; Veilleux, M.; Andermann, F.; Hegele, R.A.; Andermann, E. Sanfilippo syndrome type D: natural history and identification of 3 novel mutations in the GNS Gene (2007), Arch. Neurol., 64, 1629-1634.
[Myette 2009] Myette, J.R.; Soundararajan, V.; Shriver, Z.; Raman, R.; Sasisekharan, R. Heparin/heparan sulfate 6-O-sulfatase from Flavobacterium heparinum: integrated structural and biochemical investigation of enzyme active site and substrate specificity (2009), J. Biol. Chem., 284, 35177-35188.
[Zhou 2013] Zhou, X.; Li, L.; Linhardt, R.J.; Liu, J. Neutralizing the anticoagulant activity of ultra-low-molecular-weight heparins using N-acetylglucosamine 6-sulfatase (2013), FEBS J., 280, 2523-2532.
[Sikora 2016] Sikora, A.-S.; Hellec, C.; Carpentier, M.; Martinez, P.; Delos, M.; Denys, A.; Allain, F. Tumour-necrosis factor-alpha induces heparan sulfate 6-O-endosulfatase1 (Sulf-1) expression in fibroblasts (2016), Int. J. Biochem. Cell Biol., 80, 57-65 .